G3BP2: innate immunity interactions
Curated in InnateDB. Organism: Homo sapiens.

BMI1 interacts with G3BP2 (physical association). coimmunoprecipitation, epithelial cell, prostate gland, PMID 24457600; affinity chromatography technology, PMID 24457600
G3BP2 interacts with ELAVL1 (physical association; G3BP2 rna). anti bait coimmunoprecipitation, epithelial cell, cervical cancer cell line, PMID 19322201
RNF2 interacts with G3BP2 (physical association). anti bait coimmunoprecipitation, epithelial cell, prostate gland, PMID 24457600; affinity chromatography technology, PMID 24457600